MNXR141715: reaction in the MetaNetX namespace

Reaction: NADH (MNXM10) + cytochrome b5 (MNXM48339) = Reduced cytochrome b5 (MNXM726617) + NAD(+) (MNXM8)
Not balanced or not checked.
Compounds:
- NADH (MNXM10; chebi:57945), C21H27N7O14P2, charge -2, SMILES NC(=O)C1=CN([C@@H]2O[C@H](COP(=O)([O-])OP(=O)([O-])OC[C@H]3O[C@@H](N4C=NC5=C4N=CN=C5N)[C@H](O)[C@@H]3O)[C@@H](O)[C@H]2O)C=CC1
- cytochrome b5 (MNXM48339; chebi:38553)
- Reduced cytochrome b5 (MNXM726617; sabiorkM:20057)
- NAD(+) (MNXM8; chebi:57540), C21H26N7O14P2, charge -1, SMILES NC(=O)C1=CC=C[N+]([C@@H]2O[C@H](COP(=O)([O-])OP(=O)([O-])OC[C@H]3O[C@@H](N4C=NC5=C4N=CN=C5N)[C@H](O)[C@@H]3O)[C@@H](O)[C@H]2O)=C1
EC numbers: 1.6.99.3 (Deleted entry)

The same reaction in each source database:
- SABIO-RK 6672: NADH + H+ + Cytochrome b5 = NAD+ + Reduced cytochrome b5
